sodium bisulfide
Rattus norvegicus, Comparative Toxicogenomics Database, MeSH C025451

Sodium bisulfide affects the expression of protein:
- Dnm1l, Fis1, Mfn1, Mfn2, Opa1, Sirt3 (PMID 28503736)
- Bcl2 (PMID 31680430)

Sodium bisulfide results in increased expression of protein:
- Bax, mt-Co1, Cox4i1 (PMID 31680430)
- Bcl2 (PMID 21800153)

Sodium bisulfide results in increased cleavage of protein:
- Casp3, Casp9 (PMID 31680430)

Sodium bisulfide results in increased phosphorylation of protein:
- Akt1 (PMID 21800153)

Interactions in context:
- sodium bisulfide inhibits the reaction [methylmercuric chloride results in decreased activity of ACHE protein] (PMID 28027877)
- SIRT3 protein affects the reaction [sodium bisulfide inhibits the reaction [AGT protein results in decreased expression of FOXO3 protein]] (PMID 28503736)
- SIRT3 protein affects the reaction [sodium bisulfide inhibits the reaction [AGT protein results in decreased expression of SOD2 protein]] (PMID 28503736)
- SIRT3 protein affects the reaction [sodium bisulfide inhibits the reaction [AGT protein results in increased expression of MYH7 mRNA]] (PMID 28503736)
- SIRT3 protein affects the reaction [sodium bisulfide inhibits the reaction [AGT protein results in increased expression of MYH7 protein]] (PMID 28503736)
- SIRT3 protein affects the reaction [sodium bisulfide inhibits the reaction [AGT protein results in increased expression of NPPA mRNA]] (PMID 28503736)
- SIRT3 protein affects the reaction [sodium bisulfide inhibits the reaction [AGT protein results in increased expression of NPPA protein]] (PMID 28503736)
- SIRT3 protein affects the reaction [sodium bisulfide inhibits the reaction [AGT protein results in increased expression of NPPB mRNA]] (PMID 28503736)
- SIRT3 protein affects the reaction [sodium bisulfide inhibits the reaction [AGT protein results in increased expression of NPPB protein]] (PMID 28503736)
- sodium bisulfide inhibits the reaction [AGT protein results in decreased expression of FOXO3 protein] (PMID 28503736)
- sodium bisulfide inhibits the reaction [AGT protein results in decreased expression of SIRT3 mRNA] (PMID 28503736)
- sodium bisulfide inhibits the reaction [AGT protein results in decreased expression of SIRT3 protein] (PMID 28503736)
- sodium bisulfide inhibits the reaction [AGT protein results in decreased expression of SOD2 protein] (PMID 28503736)
- sodium bisulfide inhibits the reaction [AGT protein results in increased expression of MYH7 mRNA] (PMID 28503736)
- sodium bisulfide inhibits the reaction [AGT protein results in increased expression of MYH7 protein] (PMID 28503736)
- sodium bisulfide inhibits the reaction [AGT protein results in increased expression of NPPA mRNA] (PMID 28503736)
- sodium bisulfide inhibits the reaction [AGT protein results in increased expression of NPPA protein] (PMID 28503736)
- sodium bisulfide inhibits the reaction [AGT protein results in increased expression of NPPB mRNA] (PMID 28503736)
- sodium bisulfide inhibits the reaction [AGT protein results in increased expression of NPPB protein] (PMID 28503736)
- Glyburide inhibits the reaction [sodium bisulfide results in increased phosphorylation of AKT1 protein] (PMID 21800153)
- sodium bisulfide inhibits the reaction [1-Methyl-4-phenylpyridinium results in decreased phosphorylation of AKT1 protein] (PMID 21800153)
- sodium bisulfide inhibits the reaction [uranyl acetate results in decreased phosphorylation of AKT1 protein] (PMID 36094782)
- sodium bisulfide inhibits the reaction [uranyl acetate results in increased expression of BAX protein] (PMID 26991019)
- 2-(4-morpholinyl)-8-phenyl-4H-1-benzopyran-4-one inhibits the reaction [sodium bisulfide results in increased expression of BCL2 protein] (PMID 21800153)
- Glyburide inhibits the reaction [sodium bisulfide results in increased expression of BCL2 protein] (PMID 21800153)
- sodium bisulfide inhibits the reaction [1-Methyl-4-phenylpyridinium results in decreased expression of BCL2 protein] (PMID 21800153)
- sodium bisulfide inhibits the reaction [[Oxygen deficiency co-treated with Blood Glucose deficiency] results in decreased expression of BCL2 protein] (PMID 24058562)
- sodium bisulfide inhibits the reaction [uranyl acetate results in decreased expression of BCL2 protein] (PMID 26991019)
- NFE2L2 protein affects the reaction [[sodium bisulfide results in increased abundance of Hydrogen Sulfide] inhibits the reaction [Paraquat results in increased cleavage of CASP1 protein]] (PMID 32064027)
- sodium bisulfide inhibits the reaction [uranyl acetate results in increased cleavage of CASP1 protein] (PMID 36094782)
- [sodium bisulfide results in increased abundance of Hydrogen Sulfide] inhibits the reaction [Paraquat results in increased cleavage of CASP1 protein] (PMID 32064027)
- sodium bisulfide inhibits the reaction [cobaltous chloride results in increased cleavage of and results in increased activity of CASP3 protein] (PMID 21998720)
- sodium bisulfide inhibits the reaction [lead acetate results in increased expression of CASP3 protein] (PMID 30980911)
- sodium bisulfide inhibits the reaction [[Oxygen deficiency co-treated with Blood Glucose deficiency] results in increased expression of CASP3 protein modified form] (PMID 24058562)
- sodium bisulfide inhibits the reaction [uranyl acetate results in increased expression of CASP3 protein] (PMID 26991019)
- sodium bisulfide inhibits the reaction [[Oxygen deficiency co-treated with Blood Glucose deficiency] results in increased expression of CASP9 protein modified form] (PMID 24058562)
- sodium bisulfide inhibits the reaction [uranyl acetate results in decreased activity of CAT protein] (PMID 26523793, 26991019)
- sodium bisulfide inhibits the reaction [lead acetate results in decreased expression of CTH protein] (PMID 30980911)
- sodium bisulfide inhibits the reaction [Oxidopamine results in increased expression of DDIT3 protein] (PMID 33961902)
- sodium bisulfide inhibits the reaction [uranyl acetate results in decreased expression of GCLC protein] (PMID 26523793)
- sodium bisulfide inhibits the reaction [uranyl acetate results in increased activity of GPT protein] (PMID 26991019)
- [sodium bisulfide results in increased abundance of Hydrogen Sulfide] inhibits the reaction [Paraquat results in increased expression of GPT protein] (PMID 32064027)
- 2-(4-morpholinyl)-8-phenyl-4H-1-benzopyran-4-one inhibits the reaction [sodium bisulfide inhibits the reaction [uranyl acetate results in increased expression of GSDMD mRNA]] (PMID 36094782)
- sodium bisulfide inhibits the reaction [uranyl acetate results in increased expression of GSDMD mRNA] (PMID 36094782)
- sodium bisulfide inhibits the reaction [[Oxygen deficiency co-treated with Blood Glucose deficiency] results in decreased phosphorylation of GSK3B protein] (PMID 24058562)
- sodium bisulfide inhibits the reaction [lead acetate results in decreased expression of HMOX1 protein] (PMID 30980911)
- sodium bisulfide inhibits the reaction [uranyl acetate results in decreased expression of HMOX1 protein] (PMID 26523793)
- sodium bisulfide inhibits the reaction [Oxidopamine results in increased expression of HSPA5 protein] (PMID 33961902)
- 2-(4-morpholinyl)-8-phenyl-4H-1-benzopyran-4-one inhibits the reaction [sodium bisulfide inhibits the reaction [uranyl acetate results in increased secretion of IL18 protein]] (PMID 36094782)
- sodium bisulfide inhibits the reaction [uranyl acetate results in increased secretion of IL18 protein] (PMID 36094782)
- 2-(4-morpholinyl)-8-phenyl-4H-1-benzopyran-4-one inhibits the reaction [sodium bisulfide inhibits the reaction [uranyl acetate results in increased secretion of IL1B protein]] (PMID 36094782)
- sodium bisulfide inhibits the reaction [lead acetate results in increased expression of IL1B protein] (PMID 30980911)
- sodium bisulfide inhibits the reaction [uranyl acetate results in increased secretion of IL1B protein] (PMID 36094782)
- [sodium bisulfide results in increased abundance of Hydrogen Sulfide] inhibits the reaction [Paraquat results in increased secretion of IL1B protein] (PMID 32064027)
- [Palmitic Acid co-treated with sodium bisulfide] inhibits the reaction [INS protein results in increased phosphorylation of RPS6KB1 protein] (PMID 35577173)
- sodium bisulfide inhibits the reaction [INS protein results in increased uptake of Glucose] (PMID 35577173)
- [sodium bisulfide results in increased abundance of Hydrogen Sulfide] inhibits the reaction [Paraquat promotes the reaction [KEAP1 protein binds to NFE2L2 protein]] (PMID 32064027)
- [sodium bisulfide results in increased abundance of Hydrogen Sulfide] inhibits the reaction [Paraquat results in increased expression of KEAP1 protein] (PMID 32064027)
- sodium bisulfide inhibits the reaction [1-Methyl-4-phenylpyridinium results in decreased phosphorylation of MAPK1 protein] (PMID 21800153)
- sodium bisulfide inhibits the reaction [[cobaltous chloride results in increased abundance of Reactive Oxygen Species] which results in increased phosphorylation of and results in increased activity of MAPK1 protein] (PMID 21998720)
- sodium bisulfide inhibits the reaction [cobaltous chloride results in increased phosphorylation of MAPK1 protein] (PMID 22134701)
- sodium bisulfide inhibits the reaction [1-Methyl-4-phenylpyridinium results in decreased phosphorylation of MAPK3 protein] (PMID 21800153)
- sodium bisulfide inhibits the reaction [[cobaltous chloride results in increased abundance of Reactive Oxygen Species] which results in increased phosphorylation of and results in increased activity of MAPK3 protein] (PMID 21998720)
- sodium bisulfide inhibits the reaction [cobaltous chloride results in increased phosphorylation of MAPK3 protein] (PMID 22134701)
- sodium bisulfide inhibits the reaction [uranyl acetate results in decreased phosphorylation of MTOR protein] (PMID 36094782)
- sodium bisulfide inhibits the reaction [uranyl acetate results in increased expression of NAGLU protein] (PMID 26523793)
- NFE2L2 protein affects the reaction [[sodium bisulfide results in increased abundance of Hydrogen Sulfide] inhibits the reaction [Paraquat results in increased expression of NLRP3 protein]] (PMID 32064027)
- sodium bisulfide inhibits the reaction [uranyl acetate affects the localization of NFE2L2 protein] (PMID 26523793)
- [sodium bisulfide results in increased abundance of Hydrogen Sulfide] promotes the reaction [Paraquat affects the localization of NFE2L2 protein] (PMID 32064027)
- [sodium bisulfide results in increased abundance of Hydrogen Sulfide] promotes the reaction [Paraquat results in increased expression of NFE2L2 protein] (PMID 32064027)
- 2-(4-morpholinyl)-8-phenyl-4H-1-benzopyran-4-one inhibits the reaction [sodium bisulfide inhibits the reaction [uranyl acetate results in increased expression of NLRP3 protein]] (PMID 36094782)
- sodium bisulfide inhibits the reaction [uranyl acetate results in increased expression of NLRP3 protein] (PMID 36094782)
- [sodium bisulfide results in increased abundance of Hydrogen Sulfide] inhibits the reaction [Paraquat results in increased expression of NLRP3 protein] (PMID 32064027)
- sodium bisulfide inhibits the reaction [cobaltous chloride results in increased expression of NOS1 protein] (PMID 23624824)
- sodium bisulfide inhibits the reaction [cobaltous chloride results in increased expression of NOS2 protein] (PMID 23624824)
- sodium bisulfide inhibits the reaction [lead acetate results in increased expression of NOS2 protein] (PMID 30980911)
- sodium bisulfide inhibits the reaction [uranyl acetate results in increased expression of NOS2 protein] (PMID 26523793)
- sodium bisulfide inhibits the reaction [lead acetate results in decreased expression of NOS3 protein] (PMID 30980911)
- [sodium bisulfide results in increased abundance of Hydrogen Sulfide] inhibits the reaction [uranyl acetate results in increased expression of NOX4 protein] (PMID 30368988)
- sodium bisulfide inhibits the reaction [uranyl acetate results in decreased expression of NQO1 protein] (PMID 26523793)
- sodium bisulfide inhibits the reaction [uranyl acetate results in increased expression of PTGS2 protein] (PMID 26523793)
- 2-(4-morpholinyl)-8-phenyl-4H-1-benzopyran-4-one inhibits the reaction [sodium bisulfide inhibits the reaction [uranyl acetate results in increased expression of PYCARD protein]] (PMID 36094782)
- sodium bisulfide inhibits the reaction [uranyl acetate results in increased expression of PYCARD protein] (PMID 36094782)
- sodium bisulfide inhibits the reaction [uranyl acetate affects the localization of RELA protein] (PMID 26523793)
- SIRT3 affects the susceptibility to sodium bisulfide (PMID 28503736)
- sodium bisulfide inhibits the reaction [cobaltous chloride results in decreased expression of SLC1A2 protein] (PMID 22895544)
- [Lipopolysaccharides co-treated with sodium bisulfide] results in increased expression of TLR4 mRNA (PMID 21910595)
- [Lipopolysaccharides co-treated with sodium bisulfide] results in increased expression of TLR4 protein (PMID 21910595)
- sodium bisulfide inhibits the reaction [lead acetate results in increased expression of TNF protein] (PMID 30980911)
- sodium bisulfide inhibits the reaction [uranyl acetate results in increased expression of TNF protein] (PMID 26523793)
- sodium bisulfide inhibits the reaction [uranyl acetate results in decreased expression of TXNRD1 protein] (PMID 26523793)

Effects on cell and tissue processes:
- sodium bisulfide results in increased activation of protein kinase B activity, in Liver (PMID 24058562)
- dihydrokainic acid inhibits the reaction [sodium bisulfide inhibits the reaction [cobaltous chloride results in increased apoptotic process]], in PC12 Cells (PMID 22895544)
- sodium bisulfide inhibits the reaction [cobaltous chloride results in increased apoptotic process], in PC12 Cells (PMID 22895544, 23624824)
- sodium bisulfide inhibits the reaction [methylmercuric chloride results in increased apoptotic process], in Cerebral Cortex (PMID 28027877)
- 2-(4-morpholinyl)-8-phenyl-4H-1-benzopyran-4-one inhibits the reaction [sodium bisulfide inhibits the reaction [1-Methyl-4-phenylpyridinium results in increased cell death]], in PC12 Cells (PMID 21800153)
- Glyburide inhibits the reaction [sodium bisulfide inhibits the reaction [1-Methyl-4-phenylpyridinium results in increased cell death]], in PC12 Cells (PMID 21800153)
- Pinacidil promotes the reaction [sodium bisulfide inhibits the reaction [1-Methyl-4-phenylpyridinium results in increased cell death]], in PC12 Cells (PMID 21800153)
- sodium bisulfide inhibits the reaction [1-Methyl-4-phenylpyridinium results in increased cell death], in PC12 Cells (PMID 21800153)
- sodium bisulfide promotes the reaction [Pinacidil inhibits the reaction [1-Methyl-4-phenylpyridinium results in increased cell death]], in PC12 Cells (PMID 21800153)
- dihydrokainic acid inhibits the reaction [sodium bisulfide inhibits the reaction [cobaltous chloride results in decreased cell population proliferation]], in PC12 Cells (PMID 22895544)
- sodium bisulfide inhibits the reaction [cobaltous chloride results in decreased cell population proliferation], in PC12 Cells (PMID 22895544, 23624824)
- [sodium bisulfide results in increased abundance of Hydrogen Sulfide] inhibits the reaction [Acrylonitrile results in decreased cellular metabolic process], in Astrocytes, Cells, Cultured (PMID 33486070)
- [sodium bisulfide results in increased abundance of Hydrogen Sulfide] inhibits the reaction [uranyl acetate results in decreased cellular metabolic process], in Hepatocytes, Cells, Cultured (PMID 30368988)
- SIRT3 protein affects the reaction [sodium bisulfide inhibits the reaction [AGT protein results in decreased cellular respiration]], in Heart Ventricles, Myocytes, Cardiac, Cells, Cultured (PMID 28503736)
- sodium bisulfide inhibits the reaction [AGT protein results in decreased cellular respiration], in Heart Ventricles, Myocytes, Cardiac, Cells, Cultured (PMID 28503736)
- sodium bisulfide inhibits the reaction [[lead acetate affects creatinine metabolic process] which results in increased abundance of Creatinine], in Serum (PMID 30980911)
- sodium bisulfide results in decreased cytochrome-c oxidase activity, in Liver, Mitochondria (PMID 31680430)
- sodium bisulfide inhibits the reaction [uranyl acetate results in increased detection of oxidative stress], in Kidney (PMID 26523793)
- sodium bisulfide inhibits the reaction [methylmercuric chloride results in decreased DNA biosynthetic process], in Cerebral Cortex (PMID 28027877)
- sodium bisulfide inhibits the reaction [[lead acetate results in decreased glutathione biosynthetic process] which results in decreased abundance of Glutathione], in Kidney (PMID 30980911)
- sodium bisulfide inhibits the reaction [methylmercuric chloride results in decreased glutathione biosynthetic process], in Cerebral Cortex (PMID 28027877)
- sodium bisulfide inhibits the reaction [uranyl acetate results in decreased glutathione biosynthetic process], in Liver (PMID 26991019)
- sodium bisulfide inhibits the reaction [uranyl acetate results in increased glutathione biosynthetic process], in Kidney (PMID 26523793)
- [sodium bisulfide results in increased abundance of Hydrogen Sulfide] inhibits the reaction [[Paraquat affects glutathione metabolic process] which affects the abundance of Glutathione], in Liver (PMID 32064027)
- sodium bisulfide inhibits the reaction [methylmercuric chloride results in decreased glutathione peroxidase activity], in Cerebral Cortex (PMID 28027877)
- sodium bisulfide inhibits the reaction [uranyl acetate results in decreased glutathione peroxidase activity], in Kidney (PMID 26523793)
- sodium bisulfide inhibits the reaction [uranyl acetate results in decreased glutathione peroxidase activity], in Liver (PMID 26991019)
- sodium bisulfide inhibits the reaction [uranyl acetate results in decreased glutathione transferase activity], in Kidney (PMID 26523793)
- sodium bisulfide inhibits the reaction [uranyl acetate results in decreased glutathione transferase activity], in Liver (PMID 26991019)
- sodium bisulfide inhibits the reaction [[lead acetate results in decreased hydrogen sulfide biosynthetic process] which results in decreased abundance of Hydrogen Sulfide], in Kidney (PMID 30980911)
- sodium bisulfide results in increased hydrogen sulfide biosynthetic process, in Muscle Fibers, Skeletal, Cell Line, Transformed (PMID 35577173)
- [sodium bisulfide results in increased hydrogen sulfide biosynthetic process] which results in increased abundance of Hydrogen Sulfide, in Muscle Fibers, Skeletal, Cell Line, Transformed (PMID 35577173)
- sodium bisulfide results in increased inflammatory response, in Liver (PMID 31680430)
- [sodium bisulfide results in increased abundance of Hydrogen Sulfide] inhibits the reaction [Paraquat results in increased leukocyte migration involved in inflammatory response], in Liver (PMID 32064027)
- sodium bisulfide inhibits the reaction [[lead acetate results in increased lipid catabolic process] which results in increased abundance of Malondialdehyde], in Kidney (PMID 30980911)
- sodium bisulfide inhibits the reaction [methylmercuric chloride results in increased lipid catabolic process], in Cerebral Cortex (PMID 28027877)
- sodium bisulfide inhibits the reaction [uranyl acetate results in increased lipid catabolic process], in Liver (PMID 26991019)
- [sodium bisulfide results in increased abundance of Hydrogen Sulfide] inhibits the reaction [[Paraquat affects lipid catabolic process] which results in increased abundance of Malondialdehyde], in Liver (PMID 32064027)
- [sodium bisulfide results in increased abundance of Hydrogen Sulfide] inhibits the reaction [[uranyl acetate results in increased lipid catabolic process] which results in increased abundance of Malondialdehyde], in Hepatocytes, Cells, Cultured (PMID 30368988)
- sodium bisulfide results in decreased mitochondrion organization, in Liver, Mitochondria (PMID 31680430)
- sodium bisulfide results in increased necrotic cell death, in Hepatocytes (PMID 31680430)
- [Glyburide results in increased negative regulation of response to drug] which results in decreased susceptibility to sodium bisulfide, in Body Regions (PMID 33961902)
- sodium bisulfide inhibits the reaction [cobaltous chloride results in increased nitric oxide biosynthetic process], in PC12 Cells (PMID 23624824)
- sodium bisulfide inhibits the reaction [[lead acetate results in increased nitric oxide biosynthetic process] which results in increased abundance of Nitrites], in Kidney (PMID 30980911)
- sodium bisulfide inhibits the reaction [cobaltous chloride results in increased positive regulation of apoptotic process], in Myocytes, Cardiac, Cell Line (PMID 21519787, 22134701)
- tanespimycin inhibits the reaction [sodium bisulfide inhibits the reaction [cobaltous chloride results in increased positive regulation of apoptotic process]], in Myocytes, Cardiac, Cell Line (PMID 21519787)
- sodium bisulfide inhibits the reaction [cobaltous chloride results in decreased positive regulation of ATP biosynthetic process], in Myocytes, Cardiac, Cell Line (PMID 21519787)
- tanespimycin inhibits the reaction [sodium bisulfide inhibits the reaction [cobaltous chloride results in decreased positive regulation of ATP-dependent activity]], in Myocytes, Cardiac, Cell Line (PMID 21519787)
- sodium bisulfide results in decreased positive regulation of cell death, in Myocytes, Cardiac, Cell Line (PMID 21519787)
- SIRT3 protein affects the reaction [sodium bisulfide inhibits the reaction [AGT protein results in increased positive regulation of cell size]], in Heart Ventricles, Myocytes, Cardiac, Cells, Cultured (PMID 28503736)
- sodium bisulfide inhibits the reaction [AGT protein results in increased positive regulation of cell size], in Heart Ventricles, Myocytes, Cardiac, Cells, Cultured (PMID 28503736)
- sodium bisulfide results in increased positive regulation of hydrogen sulfide biosynthetic process, in Serum (PMID 24058562)
- sodium bisulfide inhibits the reaction [cobaltous chloride results in decreased positive regulation of mitochondrial membrane potential], in Myocytes, Cardiac, Cell Line (PMID 21519787, 22134701)
- tanespimycin inhibits the reaction [sodium bisulfide inhibits the reaction [cobaltous chloride results in decreased positive regulation of mitochondrial membrane potential]], in Myocytes, Cardiac, Cell Line (PMID 21519787)
- sodium bisulfide inhibits the reaction [[Oxygen deficiency co-treated with Blood Glucose deficiency] results in increased positive regulation of necrotic cell death], in Hepatocytes (PMID 24058562)
- Glyburide inhibits the reaction [sodium bisulfide inhibits the reaction [Oxidopamine results in increased positive regulation of neuron death]], in Substantia Nigra, Dopaminergic Neurons (PMID 33961902)
- sodium bisulfide inhibits the reaction [Oxidopamine results in increased positive regulation of neuron death], in Substantia Nigra, Dopaminergic Neurons (PMID 33961902)
- sodium bisulfide inhibits the reaction [cobaltous chloride results in increased positive regulation of reactive oxygen species biosynthetic process], in Myocytes, Cardiac, Cell Line (PMID 21519787, 22134701)
- tanespimycin inhibits the reaction [sodium bisulfide inhibits the reaction [cobaltous chloride results in increased positive regulation of reactive oxygen species biosynthetic process]], in Myocytes, Cardiac, Cell Line (PMID 21519787)
- sodium bisulfide inhibits the reaction [[Oxygen deficiency co-treated with Blood Glucose deficiency] results in increased positive regulation of release of cytochrome c from mitochondria], in Mitochondria, Liver (PMID 24058562)
- sodium bisulfide inhibits the reaction [[Oxygen deficiency co-treated with Blood Glucose deficiency] results in increased positive regulation of release of sequestered calcium ion into cytosol], in Mitochondria, Liver (PMID 24058562)
- sodium bisulfide inhibits the reaction [cobaltous chloride results in decreased positive regulation of superoxide dismutase activity], in Myocytes, Cardiac, Cell Line (PMID 21519787)
- [sodium bisulfide results in increased abundance of Hydrogen Sulfide] promotes the reaction [[Paraquat results in increased protein import into nucleus] which results in increased import of NFE2L2 protein], in Liver, Cell Nucleus (PMID 32064027)
- 2-(4-morpholinyl)-8-phenyl-4H-1-benzopyran-4-one inhibits the reaction [sodium bisulfide inhibits the reaction [uranyl acetate results in increased pyroptosis]], in Kidney, Epithelial Cells, Cell Line (PMID 36094782)
- sodium bisulfide inhibits the reaction [uranyl acetate results in increased pyroptosis], in Kidney, Epithelial Cells, Cell Line (PMID 36094782)
- sodium bisulfide inhibits the reaction [uranyl acetate results in increased reactive oxygen species biosynthetic process], in Kidney, Epithelial Cells, Cell Line (PMID 36094782)
- [sodium bisulfide results in increased abundance of Hydrogen Sulfide] inhibits the reaction [uranyl acetate results in increased reactive oxygen species biosynthetic process], in Hepatocytes, Cells, Cultured (PMID 30368988)
- sodium bisulfide affects reactive oxygen species metabolic process, in Liver (PMID 31680430)
- [sodium bisulfide affects reactive oxygen species metabolic process] which results in increased abundance of Reactive Oxygen Species, in Liver (PMID 31680430)
- [sodium bisulfide results in increased abundance of Hydrogen Sulfide] inhibits the reaction [[Paraquat affects reactive oxygen species metabolic process] which results in increased abundance of Reactive Oxygen Species], in Liver (PMID 32064027)
- sodium bisulfide inhibits the reaction [methylmercuric chloride affects regulation of membrane permeability], in Cerebral Cortex (PMID 28027877)
- dihydrokainic acid inhibits the reaction [sodium bisulfide inhibits the reaction [cobaltous chloride affects regulation of mitochondrial membrane potential]], in PC12 Cells (PMID 22895544)
- SIRT3 protein affects the reaction [sodium bisulfide inhibits the reaction [AGT protein affects regulation of mitochondrial membrane potential]], in Heart Ventricles, Myocytes, Cardiac, Cells, Cultured (PMID 28503736)
- sodium bisulfide inhibits the reaction [AGT protein affects regulation of mitochondrial membrane potential], in Heart Ventricles, Myocytes, Cardiac, Cells, Cultured (PMID 28503736)
- sodium bisulfide inhibits the reaction [cobaltous chloride affects regulation of mitochondrial membrane potential], in PC12 Cells (PMID 22895544)
- sodium bisulfide inhibits the reaction [methylmercuric chloride results in increased release of cytochrome c from mitochondria], in Cerebral Cortex (PMID 28027877)
- sodium bisulfide inhibits the reaction [uranyl acetate results in increased release of cytochrome c from mitochondria], in Liver (PMID 26991019)
- sodium bisulfide inhibits the reaction [methylmercuric chloride results in decreased RNA biosynthetic process], in Cerebral Cortex (PMID 28027877)
- sodium bisulfide inhibits the reaction [uranyl acetate results in decreased superoxide dismutase activity], in Kidney (PMID 26523793)
- sodium bisulfide inhibits the reaction [uranyl acetate results in decreased superoxide dismutase activity], in Liver (PMID 26991019)
- sodium bisulfide inhibits the reaction [methylmercuric chloride results in decreased thioredoxin-disulfide reductase activity], in Cerebral Cortex (PMID 28027877)
- sodium bisulfide inhibits the reaction [[lead acetate results in increased urea cycle] which results in increased abundance of Urea], in Serum (PMID 30980911)
